Influenza A Virus Replication Cycle (SBML model, repository sybila/biodivine-boolean-models) (part 3 of 4)

Publication: PMID 23081726

The replication and life cycle of the influenza virus is governed by an intricate network of intracellular regulatory events during infection, including interactions with an even more complex system of biochemical interactions of the host cell. Computational modeling and systems biology have been successfully employed to further the understanding of various biological systems, however, computational studies of the complexity of intracellular interactions during influenza infection is lacking. In this work, we present the first large-scale dynamical model of the infection and replication cycle of influenza, as well as some of its interactions with the host's signaling machinery. Specifically, we focus on and visualize the dynamics of the internalization and endocytosis of the virus, replication and translation of its genomic components, as well as the assembly of progeny virions. Simulations and analyses of the models dynamics qualitatively reproduced numerous biological phenomena discovered in the laboratory. Finally, comparisons of the dynamics of existing and proposed drugs, our results suggest that a drug targeting PB1:PA would be more efficient than existing Amantadin/Rimantaine or Zanamivir/Oseltamivir.

- vRNA_PB2 [cytosol]: symbol S_120; initial 0; levels 0-1. Influenza is a negative sense RNA virus and thus requires an intermediate positive sense complementary RNA strand (cRNA) before replicating its genome [1],
- vRNA_PB1 [cytosol]: symbol S_121; initial 0; levels 0-1. Influenza is a negative sense RNA virus and thus requires an intermediate positive sense complementary RNA strand (cRNA) before replicating its genome [1],
- temp_vRNP_PB2_nuc [cytosol]: symbol S_122; initial 0; levels 0-1. Template vRNP is responsible for transcription/replication. Incoming (as well as newly synthesized) vRNPs can serve as the template vRNP. Transcription and replication of RNA take place in the nucleus [4] at fixed sites [3]. Both transcription and replication is driven by the heterotrimeric RNA-dependent RNA polymerase complex of proteins PA, PB1, and PB2 [5]. Absence of any subunit were completely negative for mRNA or cRNA accumulation indi
- vRNA_HA_M1 [cytosol]: symbol S_123; initial 0; levels 0-1. M1 appears to play a role in the binding of progeny vRNA with NP in the nucleus to form nucleocapsids. Both M1 and NP bind to ssRNA (vRNA) but at different stoichiometric values: 1NP:2
- IVA_SialicAcid_CCV [cytosol]: symbol S_124; initial 0; levels 0-1.
- mRNA_PB2_cyto [cytosol]: symbol S_125; initial 0; levels 0-1. HA mRNA localized in cytoplasm. Export of viral mRNA is thought to be mediated by hnRNP proteins that function as nuclear export signals NES. hnRNP NESs can be overridden by nuclear retention signals NRSs. Nuclear export of cellular mRNA but not viral mRNA is selectively inhibited thought the NS1 protein; not much is known about the mechanism of nuclear export of viral mRNA and hence not emphasized in the model [1].
- temp_vRNP_M_nuc [cytosol]: symbol S_126; initial 0; levels 0-1. Template vRNP is responsible for transcription/replication. Incoming (as well as newly synthesized) vRNPs can serve as the template vRNP. Transcription and replication of RNA take place in the nucleus [4] at fixed sites [3]. Both transcription and replication is driven by the heterotrimeric RNA-dependent RNA polymerase complex of proteins PA, PB1, and PB2 [5]. Absence of any subunit were completely negative for mRNA or cRNA accumulation indi
- par_vRNP_PB2_cyto [cytosol]: symbol S_127; initial 0; levels 0-1. After endocytosis, viral ribonucleoprotein (vRNP) for each gene segment is released into the cytoplasm [1]. This vRNP is from the parental (incoming) influenza A virus. The influenza A genome consists of eight distinct RNA gene segments [2]. The three largest gene segments code for a heterotrimeric polymerase complex of basic (PB1 and PB2) and acidic (PA) subunits. Four
- vRNA_M_M1 [cytosol]: symbol S_128; initial 0; levels 0-1. M1 appears to play a role in the binding of progeny vRNA with NP in the nucleus to form nucleocapsids. Both M1
- cRNA_PA [cytosol]: symbol S_129; initial 0; levels 0-1. Once within the nucleus, the RNA dependent polymerase (temp_vRNP) begins both transcription and replication trough mRNA and cRNA formation, respectively. cRNA is quickly degraded by host proteases unless stabilized by the polymerase subunit and NP [1].
- cRNP_HA [cytosol]: symbol S_130; initial 0; levels 0-1. cRNP is the ribonucleoprotein encapsulating the complementary viral RNA. The ribonucleoprotein consists of the heterotrimeric polymerase subunit consisting of PB1, PB2, and PA. Stabilization of replication is stabilized by an intermediate cRNP [1]. The negative sense vRNA is copied to positive sense cRNA that serves as a template for progeny vRNA. Unbound NP are required during cRN
- cRNA_PB1 [cytosol]: symbol S_131; initial 0; levels 0-1. Once within the nucleus, the RNA dependent polymerase (temp_vRNP) begins both transcription and replication trough mRNA and cRNA formation, respectively. cRNA is quickly degraded by host proteases unless stabilized by the polymerase subunit and NP [1].

Logical rules
- IVA_ME [cytosol]: level 1 if S_47 = 1; otherwise 0
   inputs: IVA_EE [cytosol] (activates)
   Early endosome leads to an intermediate endosomal compartment called maturing endomsome (represented as 'IVA_ME'; this represents the endocytosed influenza virus within the maturing endosome).
- mRNA_NS1_nuc [cytosol]: level 1 if S_29 = 1; otherwise 0
   inputs: temp_vRNP_NS_nuc [cytosol] (activates)
   vRNA transcribes mRNA.
- IVA_SialicAcid [cytosol]: level 1 if S_72 = 1 and S_16 = 1; otherwise 0
   inputs: HA_SialicAcid_Affinity [extracellular] (activates), IVA_HA1_HA2 [cytosol] (activates)
   'IVA_SialicAcid' represents intact influenza A virus particles (with cleaved HA) bound to Sialic Acid. Sucesfully receptor binding requires binding affinity ('HA_SialicAcid_Affinity') between cleaved HA ('IVA_HA1_HA2') [2]. Thus these Upstream Regulators are in an "AND" relationship.
- par_vRNP_M_cyto [cytosol]: level 1 if S_115 = 1; otherwise 0
   inputs: IVA_LE [cytosol] (activates)
   After entering the late endosome, vRNPs are released into the cytoplasm.
- cRNP_M [cytosol]: level 1 if S_99 = 1 and S_92 = 1 and S_95 = 1 and S_40 = 1; otherwise 0
   inputs: NP_nuc [cytosol] (activates), PB2_nuc [cytosol] (activates), cRNA_M [cytosol] (activates), PB1_PA_nuc [cytosol] (activates)
   cRNP is the ribonucleoprotein encapsulating the complementary viral RNA. The ribonucleoprotein consists of the heterotrimeric polymerase subunit consisting of PB1, PB2, and PA. Stabilization of replication is stabilized by an intermediate cRNP [1]. The negative sense vRNA is copied to positive sense c
- vRNA_HA [cytosol]: level 1 if S_84 = 1; otherwise 0
   inputs: cRNA_HA [cytosol] (activates)
   cRNA leads to vRNA replication [1],
- vRNA_PA [cytosol]: level 1 if S_129 = 1; otherwise 0
   inputs: cRNA_PA [cytosol] (activates)
   cRNA leads to vRNA replication [1],
- pro_vRNP_NS_M1_cyto [cytosol]: level 1 if S_68 = 1 and S_54 = 1 and S_22 = 1; otherwise 0
   inputs: NS2_cyto [cytosol] (activates), pro_vRNP_NS_M1_nuc [cytosol] (activates), NS2_CellularFactor [cytosol] (activates)
   progeny vRNP are exported from the nucleus into the cytoplasm mediated by NS2 and its cognate cellular factor.
- mRNA_HA_nuc [cytosol]: level 1 if S_33 = 1; otherwise 0
   inputs: temp_vRNP_HA_nuc [cytosol] (activates)
   vRNA transcribes mRNA.
- mRNA_PB1_nuc [cytosol]: level 1 if S_89 = 1; otherwise 0
   inputs: temp_vRNP_PB1_nuc [cytosol] (activates)
   vRNA transcribes mRNA.
- par_vRNP_PA_cyto [cytosol]: level 1 if S_115 = 1; otherwise 0
   inputs: IVA_LE [cytosol] (activates)
   After entering the late endosome, vRNPs are released into the cytoplasm.
- M2_cyto [cytosol]: level 1 if S_45 = 1; otherwise 0
   inputs: mRNA_M2_cyto [cytosol] (activates)
   Deletion of M2 or mutation of M2 cytoplasmic tail inhibits virus budding (Iwatsuki-Horimoto et al., 2006). This may be due to the fact that M2 stabilizes M1 shell structure via direct cytoplasmic domain interactions. On the other hand, M2 has been copurified with NP indicating M2-NP association which would lead to M2-vRNP association (Bron, Kendal, Klenk, & Wilschut, 1993)
- vRNA_NP [cytosol]: level 1 if S_81 = 1; otherwise 0
   inputs: cRNA_NP [cytosol] (activates)
   Influenza is a negative sense RNA virus and thus requires an intermediate positive sense complementary RNA strand (cRNA) before replicating its genome [1],
- cRNP_NP [cytosol]: level 1 if S_81 = 1 and S_92 = 1 and S_95 = 1 and S_40 = 1; otherwise 0
   inputs: NP_nuc [cytosol] (activates), PB2_nuc [cytosol] (activates), cRNA_NP [cytosol] (activates), PB1_PA_nuc [cytosol] (activates)
   cRNP formation requires cRNA, NP, PB1, PA, and PB2 [1].
- vRNA_PB2_M1 [cytosol]: level 1 if S_120 = 1 and S_23 = 1; otherwise 0
   inputs: vRNA_PB2 [cytosol] (activates), M1_nuc [cytosol] (activates)
   The vRNA:M1 complex requires both M1 and vRNA localized in the nucleus.
- NS2_CellularFactor [cytosol]: level 1 if S_110 = 1; otherwise 0
   inputs: ERK [cytosol] (activates)
   ERK activates an NS2 Cellular Factor.
- M1_nuc [cytosol]: level 1 if S_119 = 1; otherwise 0
   inputs: M1_cyto [cytosol] (activates)
   M1 from the cytoplasm enter the nucleus [1].
- pro_vRNP_HA_M1_cyto [cytosol]: level 1 if S_105 = 1 and S_54 = 1 and S_22 = 1; otherwise 0
   inputs: NS2_cyto [cytosol] (activates), NS2_CellularFactor [cytosol] (activates), pro_vRNP_HA_M1_nuc [cytosol] (activates)
   progeny vRNP are exported from the nucleus into the cytoplasm mediated by NS2 and its cognate cellular factor.
- mRNA_NS1_cyto [cytosol]: level 1 if S_2 = 1; otherwise 0
   inputs: mRNA_NS1_nuc [cytosol] (activates)
   mRNA_HA_nuc activates mRNA_HA_cyto.
- temp_vRNP_NA_nuc [cytosol]: level 1 if S_77 = 1 or S_97 = 1 and S_92 = 1 and S_95 = 1 and S_40 = 1; otherwise 0
   inputs: vRNA_NA [cytosol] (activates), NP_nuc [cytosol] (activates), PB2_nuc [cytosol] (activates), PB1_PA_nuc [cytosol] (activates), par_vRNP_NA_cyto [cytosol] (activates)
   Incoming vRNPs or newly synthesized vRNPs are able to act as a template for transcription/translation. Newly synthesized vRNPs require NP, PB1, PA, PB2, and RNA.
- PB1_PA_cyto [cytosol]: level 1 if S_78 = 1 and S_61 = 1 and not (S_3 = 1); otherwise 0
   inputs: PB1_PA_Interface_Inhibitor [extracellular] (inhibits), PA_cyto [cytosol] (activates), PB1_cyto [cytosol] (activates)
   PA and PB1 is required for PB1:PA complex formation. Blocking their binding interface is a possible drug target.
- NA_LipidRafts [cytosol]: level 1 if S_113 = 1 and S_42 = 1 and not (S_73 = 1 or S_12 = 1); otherwise 0
   inputs: NA_cyto [cytosol] (activates), HA_LipidRafts [cytosol] (activates), Methyl_Beta_Cyclodextrin [extracellular] (inhibits), Neuraminidase_inhibitor [extracellular] (inhibits)

- temp_vRNP_NS_nuc [cytosol]: level 1 if S_44 = 1 or S_71 = 1 and S_92 = 1 and S_95 = 1 and S_40 = 1; otherwise 0
   inputs: vRNA_NS [cytosol] (activates), par_vRNP_NS_cyto [cytosol] (activates), NP_nuc [cytosol] (activates), PB2_nuc [cytosol] (activates), PB1_PA_nuc [cytosol] (activates)
   Incoming vRNPs or newly synthesized vRNPs are able to act as a template for transcription/translation. Newly synthesized vRNPs require NP, PB1, PA, PB2, and RNA.
- pro_vRNP_PA_M1_nuc [cytosol]: level 1 if S_74 = 1 and S_92 = 1 and S_95 = 1 and S_40 = 1 and not (S_49 = 1); otherwise 0
   inputs: vRNA_PA_M1 [cytosol] (activates), NP_nuc [cytosol] (activates), PB2_nuc [cytosol] (activates), PB1_PA_nuc [cytosol] (activates), pro_vRNP_PA_M1_cyto [cytosol] (inhibits)
   vRNP formation requires all three polymerase subunits and vRNA bound to NP. As more vRNPs enter the cytoplasm, less vRNPs are localized in the nucleus.
- NS1_cyto [cytosol]: level 1 if S_25 = 1; otherwise 0
   inputs: mRNA_NS1_cyto [cytosol] (activates)
   mRNA is translated in the cytoplasm by host ribosomes.
- MEK [cytosol]: level 1 if S_85 = 1 and not (S_65 = 1); otherwise 0
   inputs: Raf [cytosol] (activates), U0126 [extracellular] (inhibits)
   Raf activated MEK which can be inhibited by U0126.
- temp_vRNP_HA_nuc [cytosol]: level 1 if S_8 = 1 and S_92 = 1 and S_95 = 1 and S_40 = 1 or S_106 = 1; otherwise 0
   inputs: NP_nuc [cytosol] (activates), PB2_nuc [cytosol] (activates), par_vRNP_HA_cyto [cytosol] (activates), PB1_PA_nuc [cytosol] (activates), vRNA_HA [cytosol] (activates)
   Incoming vRNPs or newly synthesized vRNPs are able to act as a template for transcription/translation. Newly synthesized vRNPs require NP, PB1, PA, PB2, and RNA.
- pro_vRNP_PB1_M1_nuc [cytosol]: level 1 if S_107 = 1 and S_92 = 1 and S_95 = 1 and S_40 = 1 and not (S_111 = 1); otherwise 0
   inputs: vRNA_PB1_M1 [cytosol] (activates), NP_nuc [cytosol] (activates), PB2_nuc [cytosol] (activates), PB1_PA_nuc [cytosol] (activates), pro_vRNP_PB1_M1_cyto [cytosol] (inhibits)
   vRNP formation requires all three polymerase subunits and vRNA bound to NP. As more vRNPs enter the cytoplasm, less vRNPs are localized in the nucleus.
- mRNA_M1_nuc [cytosol]: level 1 if S_126 = 1; otherwise 0
   inputs: temp_vRNP_M_nuc [cytosol] (activates)
   vRNA transcribes mRNA.
- HA_cyto [cytosol]: level 1 if S_69 = 1; otherwise 0
   inputs: mRNA_HA_cyto [cytosol] (activates)
   mRNA is translated in the cytoplasm by host ribosomes.
- NP_cyto [cytosol]: level 1 if S_58 = 1; otherwise 0
   inputs: mRNA_NP_cyto [cytosol] (activates)
   mRNA is translated in the cytoplasm by host ribosomes.
- pro_vRNP_NP_M1_nuc [cytosol]: level 1 if S_100 = 1 and S_92 = 1 and S_95 = 1 and S_40 = 1 and not (S_70 = 1); otherwise 0
   inputs: vRNA_NP_M1 [cytosol] (activates), NP_nuc [cytosol] (activates), PB2_nuc [cytosol] (activates), pro_vRNP_NP_M1_cyto [cytosol] (inhibits), PB1_PA_nuc [cytosol] (activates)
   vRNP formation requires all three polymerase subunits and vRNA bound to NP. As more vRNPs enter the cytoplasm, less vRNPs are localized in the nucleus.
- PB1_PA_nuc [cytosol]: level 1 if S_27 = 1; otherwise 0
   inputs: PB1_PA_cyto [cytosol] (activates)
   PB1:PA complex enters the nucleus [1],
- cRNP_PA [cytosol]: level 1 if S_129 = 1 and S_92 = 1 and S_95 = 1 and S_40 = 1; otherwise 0
   inputs: cRNA_PA [cytosol] (activates), NP_nuc [cytosol] (activates), PB2_nuc [cytosol] (activates), PB1_PA_nuc [cytosol] (activates)
   cRNP formation requires cRNA, NP, PB1, PA, and PB2 [1].
- HA_LipidRafts [cytosol]: level 1 if S_36 = 1 and not (S_73 = 1); otherwise 0
   inputs: HA_cyto [cytosol] (activates), Methyl_Beta_Cyclodextrin [extracellular] (inhibits)
   HA binds to lipid rafts unless MCD is active.
- mRNA_PB2_nuc [cytosol]: level 1 if S_122 = 1; otherwise 0
   inputs: temp_vRNP_PB2_nuc [cytosol] (activates)
   vRNA transcribes mRNA.
- par_vRNP_NS_cyto [cytosol]: level 1 if S_115 = 1; otherwise 0
   inputs: IVA_LE [cytosol] (activates)
   After entering the late endosome, vRNPs are released into the cytoplasm.
- mRNA_M2_cyto [cytosol]: level 1 if S_80 = 1; otherwise 0
   inputs: mRNA_M2_nuc [cytosol] (activates)
   mRNA_HA_nuc activates mRNA_HA_cyto.
- mRNA_PB1_cyto [cytosol]: level 1 if S_14 = 1; otherwise 0
   inputs: mRNA_PB1_nuc [cytosol] (activates)
   mRNA_HA_nuc activates mRNA_HA_cyto.
- IVA_EE [cytosol]: level 1 if S_124 = 1 and S_51 = 1; otherwise 0
   inputs: IVA_SialicAcid_CCV [cytosol] (activates), PIP3 [cytosol] (activates)
   For influenza to enter the early endosome, PIP3 and entry (and formation of vesicle formation) via clathrin is required. This is an "AND" relationship between 'IVA_SialicAcid_CCV' and 'PIP3'.
- M1_M1 [cytosol]: level 1 if S_119 = 1 and not (S_128 = 1 or S_107 = 1 or S_100 = 1 or S_74 = 1 or S_103 = 1 or S_123 = 1 or S_60 = 1 or S_21 = 1); otherwise 0
   inputs: vRNA_PB2_M1 [cytosol] (inhibits), vRNA_NP_M1 [cytosol] (inhibits), vRNA_NS_M1 [cytosol] (inhibits), vRNA_PB1_M1 [cytosol] (inhibits), vRNA_PA_M1 [cytosol] (inhibits), vRNA_M_M1 [cytosol] (inhibits), vRNA_HA_M1 [cytosol] (inhibits), vRNA_NA_M1 [cytosol] (inhibits), M1_cyto [cytosol] (activates)
   M1 forms dimers if vRNA concentrations are not high enough for vRNA:M1 complexes.
- pro_vRNP_PA_M1_cyto [cytosol]: level 1 if S_30 = 1 and S_54 = 1 and S_22 = 1; otherwise 0
   inputs: pro_vRNP_PA_M1_nuc [cytosol] (activates), NS2_cyto [cytosol] (activates), NS2_CellularFactor [cytosol] (activates)
   progeny vRNP are exported from the nucleus into the cytoplasm mediated by NS2 and its cognate cellular factor.
- IVA_SialicAcid_CCP [cytosol]: level 1 if S_5 = 1; otherwise 0
   inputs: IVA_SialicAcid [cytosol] (activates)
   Receptor bound influenza A viruse ('IVA_SialicAcid_CCP') lead to endocytosis via clathrin coated pits.
- PIP3 [cytosol]: level 1 if S_87 = 1; otherwise 0
   inputs: PIP2 [cytosol] (activates)
- mRNA_NP_nuc [cytosol]: level 1 if S_109 = 1; otherwise 0
   inputs: temp_vRNP_NP_nuc [cytosol] (activates)
   vRNA transcribes mRNA.
- vRNA_M [cytosol]: level 1 if S_99 = 1; otherwise 0
   inputs: cRNA_M [cytosol] (activates)
   cRNA leads to vRNA replication [1],
- NS2_cyto [cytosol]: level 1 if S_86 = 1; otherwise 0
   inputs: mRNA_NS2_cyto [cytosol] (activates)
   A functional domain of NS2 with nuclear export signal characteristics was mapped. This domain gives rise to a model by which NS2 acts as a protein adaptor molecule bridging vRNP with the nuclear pore complex and subsequent nuclear export (O’Neill, Talon, & Palese, 1998).
- par_vRNP_PB1_cyto [cytosol]: level 1 if S_115 = 1; otherwise 0
   inputs: IVA_LE [cytosol] (activates)
   After entering the late endosome, vRNPs are released into the cytoplasm.
- pro_vRNP_M_M1_cyto [cytosol]: level 1 if S_75 = 1 and S_54 = 1 and S_22 = 1; otherwise 0
   inputs: NS2_cyto [cytosol] (activates), NS2_CellularFactor [cytosol] (activates), pro_vRNP_M_M1_nuc [cytosol] (activates)
   progeny vRNP are exported from the nucleus into the cytoplasm mediated by NS2 and its cognate cellular factor.
- mRNA_NP_cyto [cytosol]: level 1 if S_52 = 1; otherwise 0
   inputs: mRNA_NP_nuc [cytosol] (activates)
   mRNA_HA_nuc activates mRNA_HA_cyto.
- PKC [cytosol]: level 1 if S_63 = 1 and not (S_4 = 1) or S_42 = 1 and not (S_4 = 1); otherwise 0
   inputs: HA_LipidRafts [cytosol] (activates), Bisindolylmaleimide_I [extracellular] (inhibits), PI3K [cytosol] (activates)
   PKC can be activated by PI3K or HA_LipidRafts. Bisindolylmaleimide I is a potent inhibitor of PKC.
- vRNA_NA_M1 [cytosol]: level 1 if S_97 = 1 and S_23 = 1; otherwise 0
   inputs: vRNA_NA [cytosol] (activates), M1_nuc [cytosol] (activates)
   The vRNA:M1 complex requires both M1 and vRNA localized in the nucleus.
- PA_cyto [cytosol]: level 1 if S_88 = 1; otherwise 0
   inputs: mRNA_PA_cyto [cytosol] (activates)
   mRNA is translated in the cytoplasm by host ribosomes.
- mRNA_NS2_nuc [cytosol]: level 1 if S_29 = 1; otherwise 0
   inputs: temp_vRNP_NS_nuc [cytosol] (activates)
   vRNA transcribes mRNA.
- PI3K [cytosol]: level 1 if S_31 = 1 and not (S_19 = 1) or S_90 = 1 and not (S_19 = 1); otherwise 0
   inputs: RTK [cytosol] (activates), Wortmannin [extracellular] (inhibits), NS1_cyto [cytosol] (activates)
   RTKs are able to activate PI3K signaling which is required for viral entry. Nonstructural Protein 1 (NS1) of influenza is able to bind and activate PI3K signaling. Wortmannin, a potent PI3K inhibitor, is dominant over any positive regulation.
- mRNA_NA_cyto [cytosol]: level 1 if S_108 = 1; otherwise 0
   inputs: mRNA_NA_nuc [cytosol] (activates)
   mRNA_HA_nuc activates mRNA_HA_cyto.
- cRNA_NA [cytosol]: level 1 if S_116 = 1 and (S_95 = 1 and S_40 = 1 or S_92 = 1 and S_95 = 1 and S_40 = 1) or S_26 = 1 and (S_92 = 1 and S_95 = 1 and S_40 = 1 or S_95 = 1 and S_40 = 1); otherwise 0
   inputs: PB2_nuc [cytosol] (activates), NP_nuc [cytosol] (activates), temp_vRNP_NA_nuc [cytosol] (activates), PB1_PA_nuc [cytosol] (activates), cRNP_NA [cytosol] (activates)
   Incoming vRNP are newly formed vRNPs are able to stabilize cRNA synthesis.